dTDP-L-daunosamine biosynthesis (MetaCyc pathway; reactions matched in BKMS-react)

- glucose-1-phosphate thymidylyltransferase (EC 2.7.7.24) [Escherichia coli K-12 rfbA, rffH; Bacillus subtilis subsp. subtilis str. 168 rmlA]; UTP-monosaccharide-1-phosphate uridylyltransferase (EC 2.7.7.64) [Arabidopsis thaliana USP]; UTP-glucose-1-phosphate uridylyltransferase (EC 2.7.7.9) [Homo sapiens UGP2; Mus musculus Ugp2; Saccharomyces cerevisiae S288C UGP1, YHL012W; Escherichia coli K-12 galF, galU; Arabidopsis thaliana GLCNAC1PUT2, UGP1, UGP2, UGP3; Bacillus subtilis subsp. subtilis str. 168 gtaB, yngB, ytdA]: dTTP + alpha-D-glucose 1-phosphate = diphosphate + dTDP-alpha-D-glucose
   note: natural substrates
   ids: KEGG R02328; MetaCyc DTDPGLUCOSEPP-RXN; SABIO-RK 2281,8935; BRENDA BR47871,BS426212
-  (EC 1.1.1): dTDP-L-daunosamine + NADP+ = dTDP-3-amino-4-dehydro-2,3,6-trideoxy-beta-L-glucose + NADPH + H+
   note: natural substrates
   ids: MetaCyc RXN-18003
-  (EC 2.6.1): dTDP-3-amino-4-dehydro-2,3,6-trideoxy-beta-L-glucose + 2-oxoglutarate = dTDP-3,4-didehydro-2,6-dideoxy-beta-L-glucose + L-glutamate
   note: This transformation, believed to be catalyzed by the products of the evaB and evaC genes, has not been characterized yet |CITS: [20866105]|.; natural substrates
   ids: MetaCyc RXN-18004
- dTDP-glucose 4,6-dehydratase (EC 4.2.1.46) [Escherichia coli K-12 rfbB, rffG; Bacillus subtilis subsp. subtilis str. 168 rfbB]; UDP-glucose 4,6-dehydratase (EC 4.2.1.76) [Homo sapiens TGDS; Mus musculus Tgds; Arabidopsis thaliana RHM1, RHM2, RHM3]: dTDP-alpha-D-glucose = dTDP-4-dehydro-6-deoxy-alpha-D-glucose + H2O
   note: natural substrates
   ids: KEGG R06513; MetaCyc DTDPGLUCDEHYDRAT-RXN; SABIO-RK 2648,8948; BRENDA BR425
- dTDP-4-dehydrorhamnose 3,5-epimerase (EC 5.1.3.13) [Escherichia coli K-12 rfbC; Arabidopsis thaliana NRS/ER]: dTDP-4-dehydro-6-deoxy-alpha-D-glucose = dTDP-4-dehydro-beta-L-rhamnose
   note: natural substrates
   ids: KEGG R06514; MetaCyc DTDPDEHYDRHAMEPIM-RXN; SABIO-RK 2651; BRENDA BR188,BS368619
-  (EC 4.2.1): dTDP-4-dehydro-beta-L-rhamnose = dTDP-3,4-didehydro-2,6-dideoxy-beta-L-glucose + H2O
   note: natural substrates
   ids: MetaCyc RXN-18005
Gene names in square brackets are Swiss-Prot proteins with that EC number.